(S)-lactate fermentation to propanoate, acetate and hydrogen (MetaCyc pathway; reactions matched in BKMS-react)

- pyruvate carboxylase (EC 6.4.1.1) [Homo sapiens PC; Mus musculus Pc; Saccharomyces cerevisiae S288C PYC1, PYC2; Bacillus subtilis subsp. subtilis str. 168 pyc]: ATP + pyruvate + HCO3- + H+ = ADP + phosphate + oxaloacetate
   note: intermediate (carboxybiotin-[enzyme]); natural substrates
   ids: KEGG R00344; MetaCyc PYRUVATE-CARBOXYLASE-RXN; SABIO-RK 105; BRENDA BR153
- methylmalonyl-CoA epimerase (EC 5.1.99.1) [Homo sapiens MCEE; Mus musculus Mcee]: (R)-methylmalonyl-CoA = (S)-methylmalonyl-CoA
   note: natural substrates
   ids: KEGG R02765; MetaCyc METHYLMALONYL-COA-EPIM-RXN; SABIO-RK 2642; BRENDA BR204,BS970
- methylmalonyl-CoA mutase (EC 5.4.99.2) [Homo sapiens MMUT; Mus musculus Mmut; Escherichia coli K-12 scpA]; ethylmalonyl-CoA mutase (EC 5.4.99.63); 2-hydroxyisobutanoyl-CoA mutase (EC 5.4.99.64): (R)-methylmalonyl-CoA = succinyl-CoA
   note: natural substrates
   ids: KEGG R00833; MetaCyc METHYLMALONYL-COA-MUT-RXN; SABIO-RK 10453,1174; BRENDA BR249,BS380077,BS390473
- L-lactate dehydrogenase (EC 1.1.1.27) [Homo sapiens LDHAL6A, LDHAL6B, LDHA, LDHB, LDHC; Mus musculus Ldha, Ldhb, Ldhc; Bacillus subtilis subsp. subtilis str. 168 ldh]; D-lactate dehydrogenase (EC 1.1.1.28) [Escherichia coli K-12 ldhA]; L-2-hydroxycarboxylate dehydrogenase (NAD+) (EC 1.1.1.337); malate dehydrogenase (EC 1.1.1.37) [Homo sapiens MDH1, MDH2, PHGDH; Mus musculus Mdh1, Mdh2; Saccharomyces cerevisiae S288C MDH2, MDH1, MDH3; Escherichia coli K-12 mdh; Arabidopsis thaliana MDH1, MDH2, MDH3, At1g53240, At3g15020, At3g47520, PMDH1, PMDH2; Bacillus subtilis subsp. subtilis str. 168 mdh]; L-2-hydroxycarboxylate dehydrogenase [NAD(P)+] (EC 1.1.1.375); malate dehydrogenase (oxaloacetate-decarboxylating) (EC 1.1.1.38) [Homo sapiens ME2; Mus musculus Me2; Saccharomyces cerevisiae S288C MAE1; Escherichia coli K-12 maeA; Bacillus subtilis subsp. subtilis str. 168 mleA, maeA, malS]: (S)-lactate + NAD+ = pyruvate + NADH + H+
   note: natural substrates
   ids: KEGG R00703; MetaCyc L-LACTATE-DEHYDROGENASE-RXN; SABIO-RK 61; BRENDA BR29287
- L-lactate dehydrogenase (EC 1.1.1.27) [Homo sapiens LDHAL6A, LDHAL6B, LDHA, LDHB, LDHC; Mus musculus Ldha, Ldhb, Ldhc; Bacillus subtilis subsp. subtilis str. 168 ldh]; D-lactate dehydrogenase (EC 1.1.1.28) [Escherichia coli K-12 ldhA]; malate dehydrogenase [NAD(P)+] (EC 1.1.1.299); L-2-hydroxycarboxylate dehydrogenase (NAD+) (EC 1.1.1.337); malate dehydrogenase (EC 1.1.1.37) [Homo sapiens MDH1, MDH2, PHGDH; Mus musculus Mdh1, Mdh2; Saccharomyces cerevisiae S288C MDH2, MDH1, MDH3; Escherichia coli K-12 mdh; Arabidopsis thaliana MDH1, MDH2, MDH3, At1g53240, At3g15020, At3g47520, PMDH1, PMDH2; Bacillus subtilis subsp. subtilis str. 168 mdh]; L-2-hydroxycarboxylate dehydrogenase [NAD(P)+] (EC 1.1.1.375); malate dehydrogenase (oxaloacetate-decarboxylating) (EC 1.1.1.38) [Homo sapiens ME2; Mus musculus Me2; Saccharomyces cerevisiae S288C MAE1; Escherichia coli K-12 maeA; Bacillus subtilis subsp. subtilis str. 168 mleA, maeA, malS]; hydroxypyruvate reductase (EC 1.1.1.81) [Homo sapiens GRHPR; Mus musculus Grhpr; Saccharomyces cerevisiae S288C GOR1; Escherichia coli K-12 ghrA, ghrB; Arabidopsis thaliana HPR2, HPR3]; malate dehydrogenase (NADP+) (EC 1.1.1.82) [Arabidopsis thaliana At5g58330]; 3-isopropylmalate dehydrogenase (EC 1.1.1.85) [Saccharomyces cerevisiae S288C LEU2; Escherichia coli K-12 leuB; Arabidopsis thaliana IMDH1, IMDH2, IMDH3; Bacillus subtilis subsp. subtilis str. 168 leuB]; phosphoglycerate dehydrogenase (EC 1.1.1.95) [Homo sapiens PHGDH; Mus musculus Phgdh; Saccharomyces cerevisiae S288C SER33, SER3; Escherichia coli K-12 serA; Arabidopsis thaliana PGDH1, PGDH2, PGDH3; Bacillus subtilis subsp. subtilis str. 168 serA]; diiodophenylpyruvate reductase (EC 1.1.1.96): (S)-malate + NAD+ = oxaloacetate + NADH + H+
   note: natural substrates
   ids: KEGG R00342; MetaCyc MALATE-DEH-RXN,RXN-10813_WOP; SABIO-RK 113; BRENDA BR29300,BS188027
- fumarate hydratase (EC 4.2.1.2) [Homo sapiens FH; Mus musculus Fh; Saccharomyces cerevisiae S288C FUM1; Escherichia coli K-12 fumA, fumB, fumC, fumD, fumE; Arabidopsis thaliana FUM1, FUM2; Bacillus subtilis subsp. subtilis str. 168 fumC]; (S)-2-methylmalate dehydratase (EC 4.2.1.34): (S)-malate = fumarate + H2O
   note: natural substrates
   ids: KEGG R01082; MetaCyc FUMHYDR-RXN; SABIO-RK 256; BRENDA BR3389
- (S)-methylmalonyl-CoA decarboxylase (sodium-transporting) (EC 7.2.4.3): (S)-methylmalonyl-CoA + Na+[side 1] + H+[side 2] = propanoyl-CoA + CO2 + Na+[side 2]
   note: natural substrates
   ids: MetaCyc RXN-19738; BRENDA BR301
- formate C-acetyltransferase (EC 2.3.1.54) [Escherichia coli K-12 pflB, tdcE]: acetyl-CoA + formate = CoA + pyruvate
   note: natural substrates
   ids: KEGG R00212; MetaCyc PYRUVFORMLY-RXN; SABIO-RK 146; BRENDA BR44056
- phosphate butyryltransferase (EC 2.3.1.19) [Bacillus subtilis subsp. subtilis str. 168 yqiS]; phosphate propanoyltransferase (EC 2.3.1.222); phosphate acetyltransferase (EC 2.3.1.8) [Escherichia coli K-12 eutD, pta; Bacillus subtilis subsp. subtilis str. 168 pta]: acetyl-CoA + phosphate = CoA + acetyl phosphate
   note: natural substrates
   ids: KEGG R00230; MetaCyc PHOSACETYLTRANS-RXN; SABIO-RK 72; BRENDA BR44082
-  (EC 1.17.98); no enzyme assigned; hydrogenase (acceptor) (EC 1.12.99.6) [Escherichia coli K-12 hyaB, hybC, hyaA, hybO]: formate = H2 + CO2
   note: natural substrates
   ids: MetaCyc FHLMULTI-RXN; BRENDA BS397400
- acetate kinase (EC 2.7.2.1) [Escherichia coli K-12 ackA, eutP, eutQ; Bacillus subtilis subsp. subtilis str. 168 ackA]; propionate kinase (EC 2.7.2.15) [Escherichia coli K-12 tdcD]; carbamate kinase (EC 2.7.2.2) [Escherichia coli K-12 allK]; phosphoribosylglycinamide formyltransferase 1 (EC 2.1.2.2) [Homo sapiens GART; Mus musculus Gart; Saccharomyces cerevisiae S288C ADE8; Escherichia coli K-12 purN; Arabidopsis thaliana PUR3; Bacillus subtilis subsp. subtilis str. 168 purN]: ATP + acetate = ADP + acetyl phosphate
   note: natural substrates
   ids: KEGG R00315; MetaCyc ACETATEKIN-RXN; SABIO-RK 71; BRENDA BR47820
- propionate CoA-transferase (EC 2.8.3.1); succinyl-CoA:acetate CoA-transferase (EC 2.8.3.18); propanoyl-CoA:succinate CoA transferase (EC 2.8.3.27) [Escherichia coli K-12 scpC]: propanoyl-CoA + succinate = propanoate + succinyl-CoA
   note: natural substrates
   ids: MetaCyc RXN0-268; SABIO-RK 14385; BRENDA BR53428
- succinate dehydrogenase (electrogenic, proton-motive force generating) (EC 7.1.1.12); succinate dehydrogenase (EC 1.3.5.1) [Homo sapiens SDHA, SDHB; Mus musculus Sdha, Sdhb; Saccharomyces cerevisiae S288C SDH1, SDH2, YJL045W; Escherichia coli K-12 frdA, frdB, sdhA, sdhB; Arabidopsis thaliana SDH1-1, SDH1-2, SDH2-1, SDH2-2, SDH2-3; Bacillus subtilis subsp. subtilis str. 168 sdhA, sdhB]: succinate + menaquinone + 2 H+[side 1] = fumarate + menaquinol + 2 H+[side 2]
   note: Menaquinone is a poor electron acceptor from succinate and this reaction is energetically unfavourable. Succinate:menaquinone oxidoreductase activity is specifically inhibited by agents which dissipate the membrane potential implicating the proton gradient as a driving force. In this model the protons for menaquinone reduction are taken up from the periplasm, the protons liberated upon succinate oxidation are released to the cytoplasm and both reactions are linked by the transfer of electrons through the enzyme |CITS: [9799121]| (see also |CITS: [17154542]|); natural substrates
   ids: MetaCyc R601-RXN,RXN-21394; SABIO-RK 7838; BRENDA BR53482
Gene names in square brackets are Swiss-Prot proteins with that EC number.